Reaction: FADH2 (MNXM1105762) + a 2-enoyl-CoA (MNXM35045) = FAD (MNXM1364149) + ACYL-COA (MNXM491059) + Saturated-Fatty-Acyl-CoA (MNXM728071)
Not balanced or not checked.
Compounds:
- FADH2 (MNXM1105762; chebi:58307), C27H33N9O15P2, charge -2, SMILES CC1=CC2=C(C=C1C)N(C[C@H](O)[C@H](O)[C@H](O)COP(=O)([O-])OP(=O)([O-])OC[C@H]1O[C@@H](N3C=NC4=C3N=CN=C4N)[C@H](O)[C@@H]1O)C1=C(N2)C(=O)NC(=O)N1
- a 2-enoyl-CoA (MNXM35045; metacycM:D2-ENOYL-COA), C25H35N7O17P3S*, charge -4, SMILES [*]CC=CC(=O)SCCNC(=O)CCNC(=O)[C@H](O)C(C)(C)COP(=O)([O-])OP(=O)([O-])OC[C@H]1O[C@@H](N2C=NC3=C2N=CN=C3N)[C@H](O)[C@@H]1OP(=O)([O-])[O-]
- FAD (MNXM1364149; chebi:57692), C27H33N9O15P2, charge 0, SMILES CC1=CC2=C(C=C1C)N(C[C@H](O)[C@H](O)[C@H](O)COP(=O)(O)OP(=O)(O)OC[C@H]1O[C@@H](N3C=NC4=C3N=CN=C4N)[C@H](O)[C@@H]1O)C1=NC(=O)NC(=O)C1=N2
- ACYL-COA (MNXM491059; seedM:cpd22234), C22H31N7O17P3S*, charge -4, SMILES [*]C(=O)SCCNC(=O)CCNC(=O)[C@H](O)C(C)(C)COP(=O)([O-])OP(=O)([O-])OC[C@H]1O[C@@H](N2C=NC3=C(N)N=CN=C32)[C@H](O)[C@@H]1OP(=O)([O-])[O-]
- Saturated-Fatty-Acyl-CoA (MNXM728071; seedM:cpd28168), C25H37N7O17P3S*, charge -4, SMILES [*]CCCC(=O)SCCNC(=O)CCNC(=O)[C@H](O)C(C)(C)COP(=O)([O-])OP(=O)([O-])OC[C@H]1O[C@@H](N2C=NC3=C(N)N=CN=C32)[C@H](O)[C@@H]1OP(=O)([O-])[O-]

The same reaction in each source database:
- ModelSEED: FAD + ACYL-COA + Saturated-Fatty-Acyl-CoA = FADH2 + D2-ENOYL-COA

Names: Medium-chain acyl-CoA dehydrogenase; ACYLCOADEHYDROG-RXN.m; Acyl dehydrogenase; Acyl-CoA dehydrogenase
EC numbers: 1.3.99.3 (Transferred entry: 1.3.8.7, 1.3.8.8 and 1.3.8.9)
Source identifiers: ModelSEED rxn27676
MetaNetX MNXR178100
